Fatty acid biosynthesis in Paraburkholderia xenovorans (strain LB400)

Class: Lipid metabolism

Member: Enoyl-[acyl-carrier-protein] reductase [NADH], gene fabV (Bxeno_A2233), UniProt Q13YR8, EC 1.3.1.9
  a 2,3-saturated acyl-[ACP] + NAD(+) = a (2E)-enoyl-[ACP] + NADH + H(+) [RHEA:10240]
  Function: Involved in the final reduction of the elongation cycle of fatty acid synthesis (FAS II). Catalyzes the reduction of a carbon-carbon double bond in an enoyl moiety that is covalently linked to an acyl carrier protein (ACP).
  Evidence for the pathway: by sequence model
